fluoroquinolone deriv (cpd29714) in ModelSEED biochemistry

Formed in:
- H+ [outside] + fluoroquinolone deriv [inside] <=> H+ [inside] + fluoroquinolone deriv [outside] (rxn30482)
- fluoroquinolone deriv [outside] <=> fluoroquinolone deriv [inside] (rxn30483)